RER_29210 - Nocardiaceae
Nocardiaceae, RegPrecise 3

Biological process: Multidrug efflux
Regulator family: GntR/Others
Regulator type: Transcription factor
Genomes: Rhodococcus sp. RHA1 (2 genes); Rhodococcus erythropolis PR4 (2 genes); Rhodococcus opacus B4 (2 genes)
Most common sites: TTGTTTGCATAGAATGCAAACAT

Regulated gene orthologs, most conserved first:
- RER_29210 (Transcriptional regulator, GntR family): 3 of 3 genomes (RHA1_ro06890, RER_29210, ROP_68690)
- SCO3813 (integral membrane protein): 3 of 3 genomes (RHA1_ro06889, RER_29200, ROP_68680)
